A lipid-related gene of Danio rerio (LIPID MAPS Proteome Database).

GO function: nucleic acid binding (IEA); nucleotide binding (IEA); phosphoric ester hydrolase activity (IEA)
GO process: phosphatidylinositol dephosphorylation (IEA)
Domains: Domain of unknown function DUF1866; Endonuclease/exonuclease/phosphatase; Inositol polyphosphate-related phosphatase; Nucleotide-binding alpha-beta plait domain; RNA recognition motif domain; SAC domain

Name of this entry: synj1, synaptojanin 1 (Danio rerio).